The HSP90/CDC37 (HSP90/CDC37) Family (TC 8.A.163)
=================================================

Transporter Classification Database family. Class 8: Accessory Factors Involved in Transport; subclass 8.A: Auxiliary transport proteins. 3 transport systems.

8.A.163.1.1  HSP90AB1 (HSP90B, HSPC2, HSPCB) of 724 aas, which forms a complex with the cochaparone protein, CDC37 (378 aas) and AHA1 (338 aas), in the cytoplasm. HSP90 is an ATP-driven chaparone. It promotes the maturation, structural maintenance and proper regulation of specific target proteins including integral membrane proteins and transporters involved, for instance, in cell cycle control, signal transduction and transport. It undergoes a functional cycle linked to its ATPase activity. This cycle probably induces conformational changes in the client proteins, thereby causing their activation. It also interacts dynamically with various co-chaperones that modulate its substrate recognition, ATPase cycle and chaperone function (Chadli et al. 2006, Retzlaff et al. 2009). In the resting state, through the dimerization of its C-terminal domain, HSP90 forms a homodimer which is defined as the open conformation. Upon ATP-binding, the N-terminal domain undergoes significant conformational changes and comes in contact to form an active closed conformation. After HSP90 finishes its chaperoning tasks of assisting the proper folding, stabilization and activation of client proteins under the active state, ATP molecule is hydrolyzed to ADP which then dissociates from HSP90 and directs the protein back to the resting state (Richter et al. 2008). The chaparone complex interacts with cereblon (CDBN; TC# 8.A.162.1.1) which determines HSP90 activity toward transmembrane proteins (Heider et al. 2021).
Example: HSP90/CDC37/AHA1 of Homo sapiens
Substrates: protein
Proteins: HSP90AB1 (P08238) - Heat shock protein HSP 90-beta - Homo sapiens (Human) - 1 TMS; AHSA1 (O95433) - Activator of 90 kDa heat shock protein ATPase homolog 1 - Homo sapiens (Human); CDC37 (Q16543) - Hsp90 co-chaperone Cdc37 - Homo sapiens (Human)

8.A.163.1.2  Hsp90 molecular chaparone homologue Hsp90 in S. cerevisiae of 644 aas
Example: Hsp90 homologue in Streptomyces albus
Protein: WP_060732249.1 - molecular chaperone HtpG - Streptomyces albus - 1 TMS

8.A.163.1.3  Molecular chaparone protein, Hsp90 homologue, of 634 aas
Example: Hsp90 of Pseudomonas aeruginosa
Protein: WP_143479989.1 - molecular chaperone HtpG - Pseudomonas aeruginosa